Organism: Shewanella putrefaciens CN-32
Source: RegPrecise 3
Regulator type: Transcription factor
Regulation mode: repressor
Size: 5 genes in 2 operons
Method: comparative genomics reconstruction; positions are relative to the first gene's start codon

Regulated operons:
Operon bioB-bioF-bioC-bioD
  Site: TAGTAAACT-(15)-CGTTGACAG at -90 (score 7.5)
  bioB (Sputcn32_2345): Biotin synthase (EC 2.8.1.6)
  bioF (Sputcn32_2344): 8-amino-7-oxononanoate synthase (EC 2.3.1.47)
  bioC (Sputcn32_2343): Biotin synthesis protein bioC
  bioD (Sputcn32_2342): Dethiobiotin synthetase (EC 6.3.3.3)
Operon bioA
  Site: CTGTCAACG-(15)-AGTTTACTA at -66 (score 7.5)
  bioA (Sputcn32_2346): Adenosylmethionine-8-amino-7-oxononanoate aminotransferase (EC 2.6.1.62)

Regulon: BirA regulon
Biological process: Biotin biosynthesis
Effector: Biotin
Regulator family: BirA
Regulator locus tag: Sputcn32_3775
Regulog: BirA - Shewanellaceae
